Complex: GABA-A receptor, alpha1-beta3-gamma2
Organism: Homo sapiens
Complex Portal accession: CPX-2167
Also called: Gamma-aminobutyric acid (GABA-A) receptor; GABA-A receptor alpha1-beta3-gamma2; GABA-A (a1-b3-g2) receptor; GABRA1-GABRB3-GABRG2 receptor
Assembly: Heteropentamer

Ligand-gated chloride channel which acts as the main driver of fast inhibitory neurotransmission in the nervous system. GABA (CHEBI:16865), the major inhibitory neurotransmitter in the vertebrate brain, mediates neuronal inhibition by binding to the GABA/benzodiazepine receptor and opening a chloride ion-selective pore. GABA-A receptors assemble in specific combinations of receptor subunits from a pool of nineteen in a cell-type specific manner, giving rise to receptors with distinct distributions and functions in both physiological and disease states. Their many allosteric sites, which bind compounds with anticonvulsant, anti-anxiety, analgesic, sedative and anaesthetic properties make GABA-A receptors attractive drug targets.

Properties: Receptor components comprise an extracellular domain (ECD) rich in beta-sheets, a transmembrane domain (TMD) consisting of four alpha helices, and two intracellular, unstructured loops; a short M1-2 and a longer M3-4 loop, connecting the alpha-helices. The ECDs harbor the sites for the natural agonist GABA and drugs, such as benzodiazepines, while the TMD hosts the binding site for allosteric modulators such as endogenous neurosteroids.The gamma2 subunit carries the benzodiazepine binding site.

Gene Ontology: chloride transmembrane transport (GO:1902476); GABA-A receptor activity (GO:0004890); extracellular ligand-gated ion channel activity (GO:0005230); benzodiazepine receptor activity (GO:0008503); chloride channel activity (GO:0005254); gamma-aminobutyric acid signaling pathway (GO:0007214); GABA-A receptor complex (GO:1902711); synaptic transmission, GABAergic (GO:0051932); neurotransmitter receptor activity (GO:0030594)

Components:
1. GABRA1 (Gamma-aminobutyric acid receptor subunit alpha-1, UniProt P14867), 2 copies
2. GABRG2 (Gamma-aminobutyric acid receptor subunit gamma-2, UniProt P18507), 1 copy
3. GABRB3 (Gamma-aminobutyric acid receptor subunit beta-3, UniProt P28472), 2 copies

Ligands: Gamma-aminobutyric acid (CHEBI:16865); Benzodiazepines (CHEBI:22720)
Disease: Childhood absence epilepsy (CAE) [MONDO:0010826]: a familial partial pediatric epilepsy syndrome usually occurring in children between the ages of 4 and 10 years. CAE is characterized by frequent (multiple per day) absence seizures associated with an increased rates of adverse behavioral, psychiatric, language, and cognitive comorbidities.; Generalized epilepsy with febrile seizures-plus (GEFS+) [MONDO:0018214]: a familial epilepsy syndrome in which family members display a seizure disorder from the GEFS+ spectrum which ranges from simple febrile seizures to the more severe phenotype of myoclonic-astatic epilepsy or Dravet syndrome.
Rhea reactions: RHEA:29823
PDB structures: 6I53, 7QNE
EMDB maps: EMD-4411, EMD-14076
ChEMBL targets: CHEMBL2094121
Evidence: physical interaction evidence used in manual assertion (ECO:0000353); intact:EBI-21019796
References: PMID 34417930, PMID 18790874, PMID 18563923, PMID 30602789